1-deoxy-D-xylulose 5-phosphate biosynthesis in Acinetobacter baylyi (strain ATCC 33305 / BD413 / ADP1)

Class: Metabolic intermediate biosynthesis

Sub-pathway: 1-deoxy-D-xylulose 5-phosphate from D-glyceraldehyde 3-phosphate and pyruvate
Step 1 of 1: 1-deoxy-D-xylulose-5-phosphate synthase, gene dxs (ACIAD3247), UniProt Q6F7N5, EC 2.2.1.7
  D-glyceraldehyde 3-phosphate + pyruvate + H(+) = 1-deoxy-D-xylulose 5-phosphate + CO2 [RHEA:12605]
  Cofactors: Mg(2+), thiamine diphosphate
  Function: Catalyzes the acyloin condensation reaction between C atoms 2 and 3 of pyruvate and glyceraldehyde 3-phosphate to yield 1-deoxy-D-xylulose-5-phosphate (DXP).
  Evidence for the pathway: by sequence model
